NDUFS8 (NADH dehydrogenase (ubiquinone) Fe-S protein 8, 23kDa (NADH-coenzyme Q reductase))
Signalling relations curated in SPIKE. Organism: Homo sapiens.

Member of: HP subcomplex (complex)